Serotonin and anxiety-related events
Organism: Homo sapiens. WikiPathways WP3944.
This pathway was inferred from Mus musculus pathway "Serotonin and anxiety-related events", WP2140 revision 89987, with a 100.0% conversion rate.
Classified as: cerebral cortex neuron; signaling pathway; anxiety disorder; disease pathway

Stress and anxiety disorders are risk factors for depression and these behaviours are modulated by corticotropin releasing factor (CRFR1) and serotonin (5-HT2R) receptors. (Source: Berg et al "5-Hydroxytryptamine type 2A receptors regulate cyclic AMP accumulation in a neuronal cell line by protein kinase C-dependent and calcium/calmodulin-dependent mechanisms").

Proteins on this pathway have targeted assays available via the CPTAC Assay Portal.

Interactions:
- Serotonin leads to HTR2A
- Serotonin leads to HTR2C
- Serotonin leads to HTR1A
- HTR2A leads to FOS
- HTR2A leads to ARC (PMID 20826676)
- ARC leads to PRKCB (PMID 8190100)
- ARC leads to PPP3CA
- ARC leads to PLEK
- ARC leads to (PLCD4, GRIN2D, NLGN1)
- HTR2C leads to FOS
- HTR2C leads to ARC (PMID 20826676)
- HTR1A leads to FOS
- HTR1A leads to ARC
- (PLEK, PPP3CA, PRKCB) leads to Anxiety related events
- CRH leads to CRHR1
- CRHR1 leads to HTR2A (PMID 20383137)
- CRHR1 leads to HTR2C (PMID 20383137)
- Ketanserin inhibits HTR2A
- Ketanserin inhibits HTR2C
- Ketanserin inhibits HTR1A

Genes and proteins (13): HTR2A, ARC, HTR2C, HTR1A, FOS, PLEK, PPP3CA, PRKCB, PLCD4, GRIN2D, NLGN1, CRHR1, CRH

Metabolites: Serotonin (HMDB0000259), Ketanserin (CHEBI:6123)

Diagram labels: Cell in prefrontal cortex
References:
- Berg KA et al. (1994) 5-Hydroxytryptamine type 2A receptors regulate cyclic AMP accumulation in a neuronal cell line by protein kinase C-dependent and calcium/calmodulin-dependent mechanisms. Mol Pharmacol. PMID 8190100
- Benekareddy M et al. (2010) Enhanced function of prefrontal serotonin 5-HT(2) receptors in a rat model of psychiatric vulnerability. J Neurosci. PMID 20826676
- Magalhaes AC et al. (2010) CRF receptor 1 regulates anxiety behavior via sensitization of 5-HT2 receptor signaling. Nat Neurosci. PMID 20383137